Dikicioglu2018 - Genome-scale metabolic model of Saccharomyces cerevisiae including comprehensive iron metabolism network (BioModels MODEL1709260000): Biotin metabolism
Organism: Saccharomyces cerevisiae S288C
4 reactions and 3 genes.
The model assigns no subsystems; reactions are grouped by the KEGG pathway of their KEGG reaction, so a group may be only a fragment of its pathway.

reaction | equation | compartment | EC | gene rule | PMID
8-amino-7-oxononanoate synthase | L-alanine + pimeloyl-CoA -> 8-amino-7-oxononanoate + CO2 + CoA + 4 H+ | cytoplasm | - | - | 16269718
adenosylmethionine-8-amino-7-oxononanoate transaminase | 8-amino-7-oxononanoate + S-adenosyl-L-methionine <-> 7,8-diaminononanoate + S-adenosyl-4-methylthio-2-oxobutanoate | cytoplasm | - | BIO3 [YNR058W] | -
dethiobiotin synthase | 7,8-diaminononanoate + ATP + CO2 <-> ADP + dethiobiotin + 3 H+ + phosphate | cytoplasm | - | BIO4 [YNR057C] | -
biotin-[acetyl-CoA-carboxylase] ligase | ATP + biotin + H+ -> biotinyl-5'-AMP + diphosphate | cytoplasm | - | BPL1 [YDL141W] | 9688262